Pathway figure: Metabolomic study of Gomphrena agrestis in Brazilian Cerrado suggests drought-adaptive strategies on metabolism
Paper: A metabolomic study of Gomphrena agrestis in Brazilian Cerrado suggests drought-adaptive strategies on metabolism. Geraldo Aclécio Melo, et al. Sci Rep. 2021;11:12933. PMC8217525, F8

Caption: Metabolic pathway indicating the annotated metabolites of Gomphrena agrestis Mart. leaves in a rock-field area in the dry and rainy seasons. Bars indicate relative intensity of metabolites, with pairwise comparisons of higher changes between the sample groups R × D and R × V. D dry period, V veranico period, R rainy period.
